Data on one enzyme class from the literature (BRENDA)

Ingebritsen, T.S.; Parker, R.A.; Gibson, D.M. Regulation of liver hydroxymethylglutaryl-CoA reductase by a bicyclic phosphorylation system (1981), J. Biol. Chem., 256, 1138-1144.
Organisms: Rattus norvegicus, Rattus norvegicus Wistar
Natural substrates and products: ATP + dephospho-[[hydroxymethylglutaryl-CoA reductase (NADPH)] kinase] -> ADP + [[hydroxymethylglutaryl-CoA reductase (NADPH)] kinase] (phosphorylation activates EC 2.7.1.109) [Rattus norvegicus, Rattus norvegicus Wistar]
Substrates and products: ATP + dephospho-[[hydroxymethylglutaryl-CoA reductase (NADPH)] kinase] -> ADP + [[hydroxymethylglutaryl-CoA reductase (NADPH)] kinase] [Rattus norvegicus, Rattus norvegicus Wistar]
Metals and ions: Mg2+ (requirement, actual substrate: MgATP) [Rattus norvegicus]
Activators (+): cAMP-independent enzyme [Rattus norvegicus]
Inhibitors (-): no inhibition by inhibitor of cAMP-dependent protein kinase [Rattus norvegicus]
Localisation: cytosol (predominant) [Rattus norvegicus]; subcellular distribution [Rattus norvegicus]
Source tissue: liver [Rattus norvegicus]
pH optimum: 7.4 (assay at) [Rattus norvegicus]
Purification: partial [Rattus norvegicus]

Ingebritsen, T.S.; Lee, H.S.; Parker, R.A.; Gibson, D.M. Reversible modulation of the activities of both liver microsomal hydroxymethylglutaryl coenzyme A reductase and its inactivating enzyme. Evidence for regulation by phosphorylation-dephosphorylation (1978), Biochem. Biophys. Res. Commun., 81, 1268-1277.
Organisms: Rattus norvegicus
Natural substrates and products: ATP + dephospho-[[hydroxymethylglutaryl-CoA reductase (NADPH)] kinase] -> ADP + [[hydroxymethylglutaryl-CoA reductase (NADPH)] kinase] (phosphorylation activates EC 2.7.1.109)
Substrates and products: ATP + dephospho-[[hydroxymethylglutaryl-CoA reductase (NADPH)] kinase] -> ADP + [[hydroxymethylglutaryl-CoA reductase (NADPH)] kinase]
Inhibitors (-): Sodium fluoride
Ki: 3-4 mM for Sodium fluoride (pH 7.4, 37°C)
KM: 0.2 mM for ATP (pH 7.4, 37°C)
Localisation: microsome
Source tissue: liver

Weekes, J.; Hawley, S.A.; Corton, J.; Shugar, D.; Hardie, D.G. Activation of rat liver AMP-activated protein kinase by kinase kinase in a purified, reconstituted system. Effects of AMP and AMP analogues (1994), Eur. J. Biochem., 219, 751-757.
Organisms: Rattus norvegicus
Natural substrates and products: ATP + dephospho-[[hydroxymethylglutaryl-CoA reductase (NADPH)] kinase] -> ADP + [[hydroxymethylglutaryl-CoA reductase (NADPH)] kinase] (phosphorylation activates EC 2.7.1.109)
Substrates and products: ATP + dephospho-[[hydroxymethylglutaryl-CoA reductase (NADPH)] kinase] -> ADP + [[hydroxymethylglutaryl-CoA reductase (NADPH)] kinase] (i.e. AMP-activated protein kinase); ATP + dephospho-[[hydroxymethylglutaryl-CoA reductase (NADPH)] kinase] -> ADP + [[hydroxymethylglutaryl-CoA reductase (NADPH)] kinase] (phosphorylates catalytic subunit of EC2.7.1.109)
Cofactors: AMP (allosteric activator, the allosteric effect and the promotion of phosphorylation and activation by the kinase kinase are due to binding of AMP to a single site on the kinase)
Metals and ions: Mg2+ (requirement, actual substrate: MgATP)
Activators (+): 8-Aza-9-deaza-AMP (activation, i.e. formycin A-5'-monophosphate, can replace AMP); 8-Aza-9-deaza-IMP (slight activation, i.e. formycin B-5'-monophosphate); no activation by formycin A or B
Inhibitors (-): adenosine(5')tetraphospho(5')adenosine (i.e. AP4A, inhibits in the presence of AMP)
Localisation: cytosol
Source tissue: liver
Temperature optimum: 30 °C
Purification: partial

Beg, Z.H.; Stonik, J.A.; Brewer, B. In vivo modulation of rat liver 3-hydroxy-3-methylglutaryl-coenzyme A reductase, reductase kinase, and reductase kinase kinase by mevalonolactone (1984), Proc. Natl. Acad. Sci. USA, 81, 7293-7297.
Organisms: Rattus norvegicus, Rattus norvegicus Sprague-Dawley
Natural substrates and products: ATP + dephospho-[[hydroxymethylglutaryl-CoA reductase (NADPH)] kinase] -> ADP + [[hydroxymethylglutaryl-CoA reductase (NADPH)] kinase] (phosphorylation activates EC 2.7.1.109) [Rattus norvegicus, Rattus norvegicus Sprague-Dawley]
Substrates and products: ATP + dephospho-[[hydroxymethylglutaryl-CoA reductase (NADPH)] kinase] -> ADP + [[hydroxymethylglutaryl-CoA reductase (NADPH)] kinase] [Rattus norvegicus, Rattus norvegicus Sprague-Dawley]
Metals and ions: Mg2+ (requirement, actual substrate: MgATP) [Rattus norvegicus]
Activators (+): Mevalonolactone (activation, in vitro and in vivo) [Rattus norvegicus]
Localisation: cytosol (predominant) [Rattus norvegicus]
Source tissue: liver [Rattus norvegicus]
pH optimum: 7 (assay at) [Rattus norvegicus]
Temperature optimum: 37 °C [Rattus norvegicus]
Purification: partial [Rattus norvegicus]

Beg, Z.H.; Stonik, J.A.; Brewer, B. Human hepatic 3-hydroxy-3-methylglutaryl coenzyme A reductase: evidence for the regulation of enzymic activity by a bicyclic phosphorylation cascade (1984), Biochem. Biophys. Res. Commun., 119, 488-498.
Organisms: Homo sapiens
Natural substrates and products: ATP + dephospho-[[hydroxymethylglutaryl-CoA reductase (NADPH)] kinase] -> ADP + [[hydroxymethylglutaryl-CoA reductase (NADPH)] kinase] (phosphorylation activates EC 2.7.1.109)
Substrates and products: ATP + dephospho-[[hydroxymethylglutaryl-CoA reductase (NADPH)] kinase] -> ADP + [[hydroxymethylglutaryl-CoA reductase (NADPH)] kinase]
Metals and ions: Mg2+ (requirement, actual substrate: MgATP)
Localisation: microsome
Source tissue: liver
pH optimum: 7.4 (assay at)
Temperature optimum: 37 °C
Purification: partial

Hawley, S.A.; Selbert, M.A.; Goldstein, E.G.; Edelman, A.M.; Carling, D.; Hardie, D.G. 5'-AMP activates the AMP-activated protein kinase cascade, and Ca2+/calmodulin activates the calmodulin-dependent protein kinase I cascade, via three independent mechanisms (1995), J. Biol. Chem., 270, 27186-27191.
Organisms: Rattus norvegicus
Natural substrates and products: ATP + dephospho-[[hydroxymethylglutaryl-CoA reductase (NADPH)] kinase] -> ADP + [[hydroxymethylglutaryl-CoA reductase (NADPH)] kinase] (bicyclic phosphorylation system, enzyme is believed to be involved in protecting cells against ATP depletion due to environmental stress by inactivating several key biosynthetic enzymes); ATP + dephospho-[[hydroxymethylglutaryl-CoA reductase (NADPH)] kinase] -> ADP + [[hydroxymethylglutaryl-CoA reductase (NADPH)] kinase] (phosphorylation activates EC 2.7.1.109)
Substrates and products: ATP + dephospho-[[hydroxymethylglutaryl-CoA reductase (NADPH)] kinase] -> ADP + [[hydroxymethylglutaryl-CoA reductase (NADPH)] kinase]
Source tissue: liver

Hawley, S.A.; Davison, M.; Woods, A.; Davies, S.P.; Beri, R.K.; Carling, D.; Hardie, D.G. Characterization of the AMP-activated protein kinase kinase from rat liver and identification of threonine 172 as the major site at which it phosphorylates AMP-activated protein kinase (1996), J. Biol. Chem., 271, 27879-27887.
Organisms: Rattus norvegicus
Natural substrates and products: ATP + dephospho-[[hydroxymethylglutaryl-CoA reductase (NADPH)] kinase] -> ADP + [[hydroxymethylglutaryl-CoA reductase (NADPH)] kinase] (phosphorylation activates EC 2.7.1.109)
Substrates and products: ATP + dephospho-[[hydroxymethylglutaryl-CoA reductase (NADPH)] kinase] -> ADP + [[hydroxymethylglutaryl-CoA reductase (NADPH)] kinase]
Activators (+): 5'-AMP
Specific activity: 101 µmol/min/mg
Source tissue: liver
Subunits: ? * 58000 + ?, catalytic alpha subunit, SDS-PAGE
Molecular weight: 58000 Da (? * 58000 + ?, catalytic alpha subunit, SDS-PAGE); 196000 Da
Storage: -20°C, can be stored in buffer containing 50% glycerol for up to a month
Purification: partial

Hamilton, S.R.; O'Donnell, J.B., Jr.; Hammet, A.; Stapleton, D.; Habinowski, S.A.; Means, A.R.; Kemp, B.E.; Witters, L.A. AMP-activated protein kinase kinase: detection with recombinant AMPK alpha1 subunit (2002), Biochem. Biophys. Res. Commun., 293, 892-898.
Organisms: Rattus norvegicus
Natural substrates and products: ATP + dephospho-[[hydroxymethylglutaryl-CoA reductase (NADPH)] kinase] -> ADP + [[hydroxymethylglutaryl-CoA reductase (NADPH)] kinase] (important for the responses of cells to metabolic stresses such as lack of cell nutrients, hypoxia, ischemia and muscular exercise)
Substrates and products: ATP + dephospho-[[hydroxymethylglutaryl-CoA reductase (NADPH)] kinase] -> ADP + [[hydroxymethylglutaryl-CoA reductase (NADPH)] kinase]
Variants: T172D (site-directed mutagenesis)
Cloning: bacterially expressed recombinant alpha1 subunit proteins

Enzyme: EC 2.7.11.3: dephospho-[reductase kinase] kinase.
Ingebritsen 1981, Protein: Wistar [Rattus norvegicus, Rattus norvegicus Wistar]
Beg 1984a, Protein: Sprague-Dawley [Rattus norvegicus, Rattus norvegicus Sprague-Dawley]